methylthiopropionate biosynthesis

Organism: Homo sapiens
Source: HumanCyc (Pathway Commons 12) PWY-5389

Steps:

Reaction 1: 1,2-dihydroxy-5-(methylthio)pent-1-en-3-one + oxygen → 3-S-methylmercaptopropionate + formate + carbon monoxide + H+
Equation: O2 + 1,2-dihydroxy-5-(methylthio)pent-1-en-3-one → 3-S-methylmercaptopropionate + carbon monoxide + H+ + formate
Compartment: cytosol
Enzyme or catalyst: ARD (ADI1) (EC 1.13.11.53)

Members (1): ADI1